Data on one enzyme class from the literature (BRENDA) (part 2 of 5)
Ki in Arabidopsis thaliana: 0.00089 mM for N,S-bis-(9-fluorenylmethoxycarbonyl)glutathione (recombinant wild-type enzyme, pH 7.2, 25°C) [Yang 2003]; 0.0017 mM for N-(9-fluorenylmethoxycarbonyl)-S-phenylmethoxycarbonylglutathione (recombinant wild-type enzyme, pH 7.2, 25°C) [Yang 2003]; 0.002 mM for N-phenylmethoxycarbonyl-S-(9-fluorenylmethoxycarbonyl)glutathione (recombinant wild-type enzyme, pH 7.2, 25°C) [Yang 2003]; 0.0021 mM for N,S-bis-(9-fluorenylmethoxycarbonyl)glutathione (recombinant mutant W57D, pH 7.2, 25°C) [Yang 2003]; 0.0023 mM for N,S-bis-(phenylmethoxycarbonyl)glutathione (recombinant wild-type enzyme, pH 7.2, 25°C) [Yang 2003]; 0.0027 mM for N,S-bis-(9-fluorenylmethoxycarbonyl)glutathione (recombinant mutants W57N and K65A, pH 7.2, 25°C) [Yang 2003]; 0.0028 mM for N,S-bis-(9-fluorenylmethoxycarbonyl)glutathione (recombinant mutant L9A, pH 7.2, 25°C) [Yang 2003]; 0.0049 mM for S-phenylmethoxycarbonylglutathione (recombinant wild-type enzyme, pH 7.2, 25°C) [Yang 2003]; 0.0056 mM for N-phenylmethoxycarbonylglutathione (recombinant wild-type enzyme, pH 7.2, 25°C) [Yang 2003]; 0.014 mM for S-(9-fluorenylmethoxycarbonyl)glutathione (recombinant wild-type enzyme, pH 7.2, 25°C) [Yang 2003]; 0.015 mM for N-(9-fluorenylmethoxycarbonyl)glutathione (recombinant wild-type enzyme, pH 7.2, 25°C) [Yang 2003]; 0.89 mM for N,S-bis-FMOC-glutathione [Yadav 2008]; 2.3 mM for di-carbobenzoxyglutathione [Yadav 2008]
KM in Arabidopsis thaliana: 0.484 mM for S-D-lactoylglutathione [Crowder 1997]; 0.009 mM for (S)-D-mandeloylglutathione [Ridderstroem 1997]; 0.098 mM for S-D-lactoylglutathione [Ridderstroem 1997]; 0.151 mM for S-D-lactoylglutathione (recombinant mutant L9A, pH 7.2, 25°C) [Yang 2003]; 0.256 mM for S-D-lactoylglutathione (recombinant wild-type enzyme, pH 7.2, 25°C) [Yang 2003]; 0.268 mM for S-D-lactoylglutathione (recombinant mutant W57D, pH 7.2, 25°C) [Yang 2003]; 0.288 mM for S-D-lactoylglutathione (recombinant mutant K65A, pH 7.2, 25°C) [Yang 2003]; 0.318 mM for S-D-lactoylglutathione (recombinant mutant W57N, pH 7.2, 25°C) [Yang 2003]; 0.12 mM for S-D-lactoylglutathione (recombinant enzyme grown in medium supplemented with Mn2+, pH 7.2, 25°C) [Schilling 2003]; 0.22 mM for S-D-lactoylglutathione (recombinant enzyme grown in medium not supplemented with metal ions or supplemented with Fe2+, pH 7.2, 25°C) [Schilling 2003]; kinetics [Zang 2001]; 0.06 mM for S-D-lactoylglutathione (mutant R225A, pH 7.2, 25°C) [Zang 2001]; 0.062 mM for S-D-lactoylglutathione (mutant C140A, pH 7.2, 25°C) [Zang 2001]; 0.063 mM for S-D-lactoylglutathione (wild-type enzyme, pH 7.2, 25°C) [Zang 2001]; 0.076 mM for S-D-lactoylglutathione (mutant D58C, pH 7.2, 25°C) [Zang 2001]; 0.098 mM for S-D-lactoylglutathione (mutant N178A, pH 7.2, 25°C) [Zang 2001]; 0.13 mM for S-D-lactoylglutathione (mutant H54N, pH 7.2, 25°C) [Zang 2001]; 0.17 mM for S-D-lactoylglutathione (mutant K142A, pH 7.2, 25°C) [Zang 2001]; 0.6 mM for S-D-lactoylglutathione (mutant R248W, pH 7.2, 25°C) [Zang 2001]; 0.139 mM for S-Lactoylglutathione (pH 7.2, 25°C, growth on minimal medium without in presence of zinc) [Wenzel 2004]; 0.14 mM for S-D-lactoylglutathione (recombinant cytosolic isozyme, medium with Zn added, pH 7.2, 25°C) [Wenzel 2004]; 0.209 mM for S-Lactoylglutathione (pH 7.2, 25°C, growth on minimal medium without added metal ion) [Wenzel 2004]; 0.21 mM for S-D-lactoylglutathione (recombinant cytosolic isozyme, minimal medium, pH 7.2, 25°C) [Wenzel 2004]; 0.6 mM for S-D-lactoylglutathione (recombinant cytosolic isozyme, medium with Fe added, pH 7.2, 25°C) [Wenzel 2004]; 0.6 mM for S-Lactoylglutathione (pH 7.2, 25°C, growth on minimal medium in presence of iron) [Wenzel 2004]; 0.391 mM for S-Lactoylglutathione (25°C, pH 7.2) [Marasinghe 2005]
kcat in Arabidopsis thaliana: 484 s-1 for S-D-lactoylglutathione [Crowder 1997]; 74 s-1 for S-D-mandeloylglutathione [Ridderstroem 1997]; 466 s-1 for S-D-lactoylglutathione [Ridderstroem 1997]; 322 s-1 for S-D-lactoylglutathione (recombinant mutant L9A, pH 7.2, 25°C) [Yang 2003]; 370 s-1 for S-D-lactoylglutathione (recombinant wild-type enzyme, pH 7.2, 25°C) [Yang 2003]; 386 s-1 for S-D-lactoylglutathione (recombinant mutant K65A, pH 7.2, 25°C) [Yang 2003]; 421 s-1 for S-D-lactoylglutathione (recombinant mutant W57N, pH 7.2, 25°C) [Yang 2003]; 426 s-1 for S-D-lactoylglutathione (recombinant mutant W57D, pH 7.2, 25°C) [Yang 2003]; 168 s-1 for S-D-lactoylglutathione (recombinant enzyme grown in medium supplemented with Mn2+, pH 7.2, 25°C) [Schilling 2003]; 359 s-1 for S-D-lactoylglutathione (recombinant enzyme grown in medium supplemented with Fe2+, pH 7.2, 25°C) [Schilling 2003]; 408 s-1 for S-D-lactoylglutathione (recombinant enzyme grown in medium not supplemented with metal ions, pH 7.2, 25°C) [Schilling 2003]; 10.6 s-1 for S-D-lactoylglutathione (mutant D58C, pH 7.2, 25°C) [Zang 2001]; 10.9 s-1 for S-D-lactoylglutathione (mutant H54N, pH 7.2, 25°C) [Zang 2001]; 484 s-1 for S-D-lactoylglutathione (mutant R248W, pH 7.2, 25°C) [Zang 2001]; 600 s-1 for S-D-lactoylglutathione (mutant R225A, pH 7.2, 25°C) [Zang 2001]; 1190 s-1 for S-D-lactoylglutathione (mutant N178A, pH 7.2, 25°C) [Zang 2001]; 1760 s-1 for S-D-lactoylglutathione (mutant K142A, pH 7.2, 25°C) [Zang 2001]; 3930 s-1 for S-D-lactoylglutathione (wild-type enzyme, pH 7.2, 25°C) [Zang 2001]; 6780 s-1 for S-D-lactoylglutathione (mutant C140A, pH 7.2, 25°C) [Zang 2001]; 136 s-1 for S-D-lactoylglutathione (recombinant cytosolic isozyme, medium with Fe added, pH 7.2, 25°C) [Wenzel 2004]; 136 s-1 for S-Lactoylglutathione (pH 7.2, 25°C, growth on minimal medium in presence of iron) [Wenzel 2004]; 240 s-1 for S-D-lactoylglutathione (recombinant cytosolic isozyme, medium with Zn added, pH 7.2, 25°C) [Wenzel 2004]; 240 s-1 for S-Lactoylglutathione (pH 7.2, 25°C, growth on minimal medium without in presence of zinc) [Wenzel 2004]; 470 s-1 for S-D-lactoylglutathione (recombinant cytosolic isozyme, minimal medium, pH 7.2, 25°C) [Wenzel 2004]; 470 s-1 for S-Lactoylglutathione (pH 7.2, 25°C, growth on minimal medium without added metal ion) [Wenzel 2004]; 129 s-1 for S-Lactoylglutathione [Marasinghe 2005]
Specific activity in Arabidopsis thaliana: activity of wild-type and mutants in crude extracts [Zang 2001]
Localisation in Arabidopsis thaliana: cytosol [Crowder 1997, Wenzel 2004, Sukdeo 2008, Yadav 2008]; cytosol (cytosolic isozyme) [Zang 2001, Wenzel 2004]; mitochondrion (isoform glyoxalase II) [Marasinghe 2005]; mitochondrion [Sukdeo 2008, Yadav 2008]; membrane (associated) [Yadav 2008]
Source tissue in Arabidopsis thaliana: flower bud (differential expression of mitochondrial and cytosolic gly II) [Yadav 2008]; leaf (gly II) [Yadav 2008]; root (differential expression of mitochondrial and cytosolic gly II) [Yadav 2008]
Variants in Arabidopsis thaliana: K65A (site-directed mutagenesis, reduced sensitivity to 9-fluoromethoxycarbonyl- or phenylmethoxycarbonyl-protected glutathione derivative inhibitors) [Yang 2003]; L9A (site-directed mutagenesis, reduced sensitivity to 9-fluoromethoxycarbonyl- or phenylmethoxycarbonyl-protected glutathione derivative inhibitors) [Yang 2003]; W57D (site-directed mutagenesis, reduced sensitivity to 9-fluoromethoxycarbonyl- or phenylmethoxycarbonyl-protected glutathione derivative inhibitors) [Yang 2003]; W57N (site-directed mutagenesis, reduced sensitivity to 9-fluoromethoxycarbonyl- or phenylmethoxycarbonyl-protected glutathione derivative inhibitors) [Yang 2003]; R248W (mutant shows enhanced zinc content and reduced iron content compared to the wild-type enzyme) [Schilling 2003]; C140A (site-directed mutagenesis, increased kcat, unaltered Km compared to the wild-type enzyme) [Zang 2001]; D58C (site-directed mutagenesis, highly reduced kcat, unaltered Km compared to the wild-type enzyme) [Zang 2001]; H172R (site-directed mutagenesis, highly reduced activity compared to the wild-type enzyme) [Zang 2001]; H54N (site-directed mutagenesis, highly reduced kcat, 2fold increased Km compared to the wild-type enzyme) [Zang 2001]; H59C (site-directed mutagenesis, reduced activity compared to the wild-type enzyme) [Zang 2001]; K142A (site-directed mutagenesis, 50% reduced kcat, 2fold increased Km compared to the wild-type enzyme) [Zang 2001]; N178A (site-directed mutagenesis, reduced kcat, slightly increased Km compared to the wild-type enzyme) [Zang 2001]; R225A (site-directed mutagenesis, increased activity compared to the wild-type enzyme) [Zang 2001]; R248W (site-directed mutagenesis, about 8fold reduced kcat, about 10fold increased Km compared to the wild-type enzyme) [Zang 2001]
Subunits in Arabidopsis thaliana: x * 28767, MALDI-TOF [Crowder 1997]; monomer [Crowder 1997]; x * 29000, SDS-PAGE [Ridderstroem 1997]; x * 28791, calculation from nucleotide sequence [Ridderstroem 1997]
Molecular weight in Arabidopsis thaliana: 28767 Da (x * 28767, MALDI-TOF) [Crowder 1997]; 28791 Da (x * 28791, calculation from nucleotide sequence) [Ridderstroem 1997]; 29000 Da (x * 29000, SDS-PAGE) [Ridderstroem 1997]
pH optimum in Arabidopsis thaliana: 7.2 (assay at) [Yang 2003, Schilling 2003, Wenzel 2004]; 6.5 (saturation kinetic behavior for the phosphate diester hydrolysis reaction) [Danford 2009]
pH range in Arabidopsis thaliana: 7-9 (saturation kinetic behavior for the thioester hydrolysis reaction. At pH 9.0 ligand exchange at the zinc center via deprotonation of the alpha-hydroxy group of the thioester to give an equilibrium amount of a zinc alkoxide species) [Danford 2009]
Temperature optimum in Arabidopsis thaliana: 25 °C (assay at) [Yang 2003, Schilling 2003, Wenzel 2004]
pI in Arabidopsis thaliana: acidic pI of plant gly II ranges from 4.5-6.2 [Yadav 2008]
Crystal structure in Arabidopsis thaliana: recombinant enzyme, and comparison with human enzyme [Marasinghe 2005]
Cloning in Arabidopsis thaliana: expression in Escherichia coli [Ridderstroem 1997]; overexpression of wild-type and mutants in Escherichia coli BL21(DE3) [Zang 2001]; overexpression in Escherichia coli in minimal medium [Wenzel 2004]
Purification in Arabidopsis thaliana: large scale purification of recombinant enzyme [Ridderstroem 1997]; Arabidopsis thaliana gly II [Yadav 2008]
Application in Arabidopsis thaliana: pharmacology (enzyme is a potential anti-cancer and/or anti-protozoal target, rational design of inhibitors) [Zang 2001]
Reaction and mechanism in Rattus norvegicus: S-(2-hydroxyacyl)glutathione + H2O = glutathione + a 2-hydroxy carboxylate (mechanism) [Van der Jagt 1993, Ball 1981]
Natural substrates and products in Rattus norvegicus: S-D-lactoylglutathione + H2O -> D-lactate + glutathione [Bonfigli 2006]
Substrates and products in Rattus norvegicus: lactoylglutathione + H2O -> D-lactate + glutathione [vander Jagt 1989, Ball 1979, Ball 1981, Talesa 1988, Uotila 1989, Talesa 1989]; S-acetoacetylglutathione + H2O -> acetoacetate + glutathione [vander Jagt 1989, Talesa 1988, Uotila 1989, Talesa 1989]; S-acetylglutathione + H2O -> acetate + glutathione [vander Jagt 1989, Talesa 1988, Uotila 1989, Talesa 1989]; S-formylglutathione + H2O -> formate + glutathione [vander Jagt 1989, Talesa 1988, Uotila 1989]; S-propionylglutathione + H2O -> propionate + glutathione [vander Jagt 1989, Talesa 1988, Uotila 1989, Talesa 1989]; S-succinylglutathione + H2O -> succinate + glutathione [vander Jagt 1989, Talesa 1988, Uotila 1989, Talesa 1989]; S-mandeloylglutathione + H2O -> mandelate + glutathione [Ball 1981, Uotila 1989]; S-(beta-ethoxy-alpha-D-hydroxybutyryl)glutathione + H2O -> beta-ethoxy-alpha-D-hydroxybutyrate + glutathione [Talesa 1988]; S-D-lactoylglutathione + H2O -> D-lactate + glutathione [Talesa 1988, Talesa 1989]
Inhibitors (-) in Rattus norvegicus: 2,4,6-Trinitrobenzenesulfonate [vander Jagt 1989, Principato 1987]; diethyldicarbonate [vander Jagt 1989, Ball 1981]; methylene blue (photoinactivation) [vander Jagt 1989, Ball 1981, Principato 1987]; Phenylglyoxal [vander Jagt 1989]; 2,4,6-Trinitrobenzenesulfonate (N-acetyl-S-(p-bromobenzyl)glutathione protects) [Van der Jagt 1993]; diethyldicarbonate (pH 6) [Van der Jagt 1993]; N-acetyl-S-(p-bromobenzyl)glutathione (competitive) [Van der Jagt 1993]; Trinitrobenzenesulfonate [Ball 1981]; NEM [Principato 1987]; Phenylglyoxal (10 mM, 1 h, 60% loss of activity) [Principato 1987]; N,S-(dicarbobenzoxy)glutathione [Uotila 1989]; N-acetyl-S-(p-bromobenzyl)glutathione [Uotila 1989]; N-benzoyl-S-(p-bromobenzyl)glutathione [Uotila 1989]; N-benzyloxycarbonyl-S-(p-bromobenzyl)glutathione [Uotila 1989]; S-(p-chlorophenacyl)glutathione [Uotila 1989]; S-benzyloxycarbonylglutathione [Uotila 1989]; S-m-nitrobenzyloxycarbonylglutathione [Uotila 1989]; S-o-nitrobenzyloxycarbonylglutathione [Uotila 1989]; S-p-nitrobenzyloxycarbonylglutathione [Uotila 1989]
KM in Rattus norvegicus: 0.014 mM for S-mandeloylglutathione [Ball 1981]; 0.18 mM for S-Lactoylglutathione [Ball 1981]; 0.044 mM for S-(beta-ethoxy-alpha-D-hydroxybutyryl)glutathione (cytosolic enzyme) [Talesa 1988]; 0.05 mM for S-(beta-ethoxy-alpha-D-hydroxybutyryl)glutathione (mitochondrial enzyme) [Talesa 1988]; 0.16 mM for S-succinylglutathione (mitochondrial enzyme) [Talesa 1988]; 0.213 mM for S-formylglutathione (cytosolic enzyme) [Talesa 1988]; 0.214 mM for S-propionylglutathione (cytosolic enzyme) [Talesa 1988]; 0.242 mM for S-propionylglutathione (mitochondrial enzyme) [Talesa 1988]; 0.325 mM for S-succinylglutathione (cytosolic enzyme) [Talesa 1988]; 0.378 mM for S-propionylglutathione (mitochondrial enzyme) [Talesa 1988]; 0.433 mM for S-D-lactoylglutathione (cytosolic enzyme) [Talesa 1988]; 0.44 mM for S-D-lactoylglutathione (mitochondrial enzyme) [Talesa 1988]; 0.568 mM for S-acetylglutathione (cytosolic enzyme) [Talesa 1988]; 0.662 mM for S-acetylglutathione (mitochondrial enzyme) [Talesa 1988]; 0.703 mM for S-(beta-ethoxy-alpha-D-hydroxybutyryl)glutathione (mitochondrial enzyme) [Talesa 1988]; 0.841 mM for S-Acetoacetylglutathione (cytosolic enzyme) [Talesa 1988]; 0.014 mM for S-mandeloylglutathione (enzyme from erythrocytes) [Uotila 1989]; 0.18 mM for S-Lactoylglutathione (enzyme from erythrocytes) [Uotila 1989]; 0.21 mM for S-Lactoylglutathione (enzyme from liver) [Uotila 1989]; 0.186 mM for S-succinylglutathione (enzyme from intermembrane space) [Talesa 1989]; 0.384 mM for S-D-lactoylglutathione (matrix enzyme) [Talesa 1989]; 0.413 mM for S-Acetoacetylglutathione (enzyme from intermembrane space) [Talesa 1989]; 0.535 mM for S-succinylglutathione (matrix enzyme) [Talesa 1989]; 0.598 mM for S-D-lactoylglutathione (enzyme from intermembrane space) [Talesa 1989]; 0.6 mM for S-acetylglutathione (matrix enzyme) [Talesa 1989]; 0.603 mM for S-acetylglutathione (enzyme from intermembrane space) [Talesa 1989]; 0.634 mM for S-Acetoacetylglutathione (matrix enzyme) [Talesa 1989]; 0.792 mM for S-propionylglutathione (enzyme from intermembrane space) [Talesa 1989]; 1.2 mM for S-propionylglutathione (matrix enzyme) [Talesa 1989]
kcat in Rattus norvegicus: turnover-numver is pH-independent in the range pH 6-9.3 [Van der Jagt 1993]
Specific activity in Rattus norvegicus: 773 µmol/min/mg [vander Jagt 1989, Ball 1979]; 545 µmol/min/mg [Principato 1987]; 112 µmol/min/mg [Talesa 1988]; 2.35 µmol/min/mg (enzyme from intermembrane space) [Talesa 1989]; 169 µmol/min/mg (matrix enzyme) [Talesa 1989]; 506 µmol/min/mg [Cho 1998]
Localisation in Rattus norvegicus: cytosol [Talesa 1988]; mitochondrion (10-15% of the total glyoxalase II activity in liver. 56% of the activity resides in the matrix, 19% in the intermembrane space. 3 isoforms are exclusively mitochondrial) [Talesa 1988]; mitochondrion (intermembrane space and matrix) [Talesa 1989]
Source tissue in Rattus norvegicus: brain [vander Jagt 1989, Van der Jagt 1993, Principato 1987, Uotila 1989]; erythrocyte [vander Jagt 1989, Van der Jagt 1993, Ball 1979, Ball 1981, Uotila 1989]; hepatoma cell (Morris hepatoma cells 5123S) [vander Jagt 1989]; liver [vander Jagt 1989, Van der Jagt 1993, Principato 1987, Talesa 1988, Uotila 1989, Talesa 1989]; lung (in the lung of diabetic rats, the increase in GLO I activity is not associated to a concomitant increase in GLO II activity. This finding could result in a defective methylglyoxal detoxification) [Bonfigli 2006]
Subunits in Rattus norvegicus: x * 30000, SDS-PAGE [Uotila 1989]
Molecular weight in Rattus norvegicus: 21900 Da (gel filtration) [Ball 1979]; 24000 Da (gel filtration) [Principato 1987, Uotila 1989]; 21000 Da [Talesa 1988]; 21000 Da (gel filtration) [Uotila 1989]; 21900 Da (erythrocytes, gel filtration) [Uotila 1989]; 30000 Da (x * 30000, SDS-PAGE) [Uotila 1989]
pH optimum in Rattus norvegicus: 7-7.5 [Principato 1987]
pH stability in Rattus norvegicus: 4 (rapid inactivation) [Principato 1987]; 4.5 (stable above) [Principato 1987]
Thermal stability in Rattus norvegicus: 50 °C (stable up to) [Principato 1987]; 80 °C (rapid inactivation at) [Principato 1987]
Oxidation stability in Rattus norvegicus: photoinactivation by methylene blue [vander Jagt 1989, Ball 1981, Principato 1987]
Purification in Rattus norvegicus: two enzyme forms: alpha and beta [Principato 1987]; partial, multiple forms [Talesa 1988]
Substrates and products in Plasmodium falciparum: S-lactoylglutathione + H2O -> D-lactate + glutathione [Akoachere 2005]; S-D-lactoylglutathione + H2O -> D-lactate + glutathione (substrate is predominantly bound via ionic interactions with the conserved residues Arg257 and Lys260. Correct substrate binding is a pH- and salt-dependent rate-limiting step for catalysis. Bi Bi mechanism with the direct involvement of a hydroxide ion as a second substrate) [Urscher 2009]
Metals and ions in Plasmodium falciparum: Fe2+ (0.26 mol per mol of enzyme) [Akoachere 2005]; Zn2+ (1.7 mol per mol of enzyme) [Akoachere 2005]; Zn2+ (0.05 mol per mol of enzyme) [Akoachere 2005]; Zinc (recombinant GloII is zinc-dependent) [Urscher 2009]
Activators (+) in Plasmodium falciparum: Zn2+ (2fold activation) [Akoachere 2005]
Inhibitors (-) in Plasmodium falciparum: S-(N-hydroxy-N-bromophenylcarbamoyl)glutathione (50% inhibition at 0.0016 mM; 50% inhibition at 0.02 mM) [Akoachere 2005]; S-(N-hydroxy-N-chlorophenylcarbamoyl)glutathione (50% inhibition at 0.002 mM; 50% inhibition at 0.03 mM) [Akoachere 2005]; S-(N-hydroxy-N-phenylcarbamoyl)glutathione (50% inhibition at 0.006 mM; 50% inhibition at 0.185 mM) [Akoachere 2005]; S-(p-azidophenacyl)glutathione [Akoachere 2005]; S-hexylglutathione [Akoachere 2005]; S-propylglutathione [Akoachere 2005]; D-lactate (competitive inhibition) [Urscher 2009]; glutathione (non-competitive inhibition. Is a stronger inhibitor than the ethyl ester of glutathione. Theorell-Chance Bi Bi mechanism with glutathione as the second product) [Urscher 2009]; glutathione ethyl ester (carboxylate group of the glycine-moiety is modified, non-competitive inhibition) [Urscher 2009]
Ki in Plasmodium falciparum: 0.0005 mM for S-(N-hydroxy-N-bromophenylcarbamoyl)glutathione (25°C) [Akoachere 2005]; 0.0007 mM for S-(N-hydroxy-N-chlorophenylcarbamoyl)glutathione (25°C) [Akoachere 2005]; 0.006 mM for S-(N-hydroxy-N-phenylcarbamoyl)glutathione (25°C) [Akoachere 2005]; 0.03 mM for S-(N-hydroxy-N-bromophenylcarbamoyl)glutathione (25°C) [Akoachere 2005]; 0.05 mM for S-(N-hydroxy-N-chlorophenylcarbamoyl)glutathione (25°C) [Akoachere 2005]; 1.3 mM for S-(p-azidophenacyl)glutathione (25°C) [Akoachere 2005]; 1.5 mM for S-hexylglutathione (25°C) [Akoachere 2005]; 1.9 mM for S-propylglutathione (25°C) [Akoachere 2005]; 0.000031 mM for D-lactate (inhibitor binding to the free enzyme, at 25°C, pH 6.8) [Urscher 2009]; 3.5 mM for glutathione (inhibitor binding to the free enzyme, at 25°C, pH 6.8) [Urscher 2009]; 13 mM for glutathione (inhibitor binding to the occupied enzyme, at 25°C, pH 6.8) [Urscher 2009]; 14 mM for glutathione ethyl ester (inhibitor binding to the free enzyme, at 25°C, pH 6.8) [Urscher 2009]; 49 mM for glutathione ethyl ester (inhibitor binding to the occupied enzyme, at 25°C, pH 6.8) [Urscher 2009]
KM in Plasmodium falciparum: 0.1 mM for S-Lactoylglutathione (25°C) [Akoachere 2005]; 0.19 mM for S-Lactoylglutathione (37°C) [Akoachere 2005]; 0.225 mM for S-Lactoylglutathione (25°C) [Akoachere 2005]; 0.463 mM for S-Lactoylglutathione (37°C, mutant Y185F) [Akoachere 2005]; 0.114 mM for S-D-lactoylglutathione (wild-type, at 25°C, in 100 mM MOPS/NaOH, pH 6.8) [Urscher 2009]; 0.116 mM for S-D-lactoylglutathione (mutant R154K, at 25°C, in 100 mM MOPS/NaOH, pH 6.8) [Urscher 2009]; 0.275 mM for S-D-lactoylglutathione (mutant R154M, at 25°C, in 100 mM MOPS/NaOH, pH 6.8) [Urscher 2009]; 2.551 mM for S-D-lactoylglutathione (mutant R257Q, at 25°C, in 100 mM MOPS/NaOH, pH 7.4) [Urscher 2009]; 2.867 mM for S-D-lactoylglutathione (mutant K260D, at 25°C, in 100 mM MOPS/NaOH, pH 6.8) [Urscher 2009]; 4.308 mM for S-D-lactoylglutathione (mutant K260Q, at 25°C, in 100 mM MOPS/NaOH, pH 6.8) [Urscher 2009]; 5.782 mM for S-D-lactoylglutathione (mutant R257D, at 25°C, in 100 mM MOPS/NaOH, pH 6.8) [Urscher 2009]
kcat in Plasmodium falciparum: 64.3 s-1 for S-Lactoylglutathione (25°C) [Akoachere 2005]; 70 s-1 for S-Lactoylglutathione (25°C) [Akoachere 2005]; 119.6 s-1 for S-Lactoylglutathione (25°C) [Akoachere 2005]; 60 s-1 for S-D-lactoylglutathione (mutant R257D, at 25°C, in 100 mM MOPS/NaOH, pH 6.8) [Urscher 2009]; 67 s-1 for S-D-lactoylglutathione (mutant R257Q, at 25°C, in 100 mM MOPS/NaOH, pH 7.4) [Urscher 2009]; 74 s-1 for S-D-lactoylglutathione (mutant K260D, at 25°C, in 100 mM MOPS/NaOH, pH 6.8) [Urscher 2009]; 171 s-1 for S-D-lactoylglutathione (mutant K260Q, at 25°C, in 100 mM MOPS/NaOH, pH 6.8) [Urscher 2009]; 222 s-1 for S-D-lactoylglutathione (mutant R154M, at 25°C, in 100 mM MOPS/NaOH, pH 6.8) [Urscher 2009]; 285 s-1 for S-D-lactoylglutathione (mutant R154K, at 25°C, in 100 mM MOPS/NaOH, pH 6.8) [Urscher 2009]; 375 s-1 for S-D-lactoylglutathione (wild-type, at 25°C, in 100 mM MOPS/NaOH, pH 6.8) [Urscher 2009]
kcat/KM in Plasmodium falciparum: 11 mM-1 s-1 for S-D-lactoylglutathione (mutant R257D, at 25°C, in 100 mM MOPS/NaOH, pH 6.8) [Urscher 2009]; 26 mM-1 s-1 for S-D-lactoylglutathione (mutant K260D, at 25°C, in 100 mM MOPS/NaOH, pH 6.8) [Urscher 2009]; 30 mM-1 s-1 for S-D-lactoylglutathione (mutant R257Q, at 25°C, in 100 mM MOPS/NaOH, pH 7.4) [Urscher 2009]; 41 mM-1 s-1 for S-D-lactoylglutathione (mutant K260Q, at 25°C, in 100 mM MOPS/NaOH, pH 6.8) [Urscher 2009]; 810 mM-1 s-1 for S-D-lactoylglutathione (mutant R154M, at 25°C, in 100 mM MOPS/NaOH, pH 6.8) [Urscher 2009]; 2400 mM-1 s-1 for S-D-lactoylglutathione (mutant R154K, at 25°C, in 100 mM MOPS/NaOH, pH 6.8) [Urscher 2009]; 3300 mM-1 s-1 for S-D-lactoylglutathione (wild-type, at 25°C, in 100 mM MOPS/NaOH, pH 6.8) [Urscher 2009]
Localisation in Plasmodium falciparum: cytosol [Akoachere 2005]
Variants in Plasmodium falciparum: Y185F (2.5fold increase in Km-value) [Akoachere 2005]; K260D (unaltered metal binding sites and is correctly folded, but reduced activity. Has a much lower catalytic efficiency, but the spectrum is very similar to the wild-type enzyme. Has a highly simplified bell-shaped pH-activity profile with a maximum at pH 6.7 in contrast to the broad asymmetric profiles of the other enzymes) [Urscher 2009]; K260Q (unaltered metal binding sites and is correctly folded, but reduced activity) [Urscher 2009]; R154K (unaltered metal binding sites and is correctly folded, but reduced activity) [Urscher 2009]; R154M (unaltered metal binding sites and is correctly folded, but reduced activity) [Urscher 2009]; R257D (unaltered metal binding sites and is correctly folded, but reduced activity) [Urscher 2009]; R257Q (unaltered metal binding sites and is correctly folded, but reduced activity) [Urscher 2009]
Subunits in Plasmodium falciparum: x * 30500, calculated [Akoachere 2005]; x * 31800, calculated, N-terminally truncated active form [Akoachere 2005]; x * 31800, His-tagged GloII, SDS-PAGE [Urscher 2009]
Molecular weight in Plasmodium falciparum: 30500 Da (x * 30500, calculated) [Akoachere 2005]; 31800 Da (x * 31800, calculated, N-terminally truncated active form) [Akoachere 2005]; 31800 Da (x * 31800, His-tagged GloII, SDS-PAGE) [Urscher 2009]
pH optimum in Plasmodium falciparum: 7.2-7.8 [Akoachere 2005]; 7.6-7.8 [Akoachere 2005]
pI in Plasmodium falciparum: 7.25 (calculated, N-terminally truncated active form) [Akoachere 2005]; 7.64 (calculated) [Akoachere 2005]
Crystal structure in Plasmodium falciparum: structural models based on crystallization data [Akoachere 2005]
Cloning in Plasmodium falciparum: into pQE30 vector. N-terminally MRGS(H)6GS-tagged GloII wild-type and mutant enzymes transformed into Escherichia coli competent XL1-Blue cells or EZ cells [Urscher 2009]
Purification in Plasmodium falciparum: wild-type and glutathione-binding site mutants, by sonication, centrifugation and on Ni-NTA column [Urscher 2009]

Enzyme: EC 3.1.2.6: hydroxyacylglutathione hydrolase.
Names used in Arabidopsis thaliana: acetoacetylglutathione hydrolase [Yang 2003, Schilling 2003, Zang 2001, Wenzel 2004]; Germ cell specific protein [Yang 2003, Schilling 2003, Zang 2001, Wenzel 2004]; GLO II [Yang 2003, Schilling 2003, Zang 2001, Wenzel 2004]; GLX2-2 [Yang 2003, Wenzel 2004]; glyoxalase II [Yang 2003, Schilling 2003, Zang 2001, Wenzel 2004, Sukdeo 2008, Yadav 2008, Danford 2009]; hydrolase, acetoacetylglutathione [Yang 2003, Schilling 2003, Zang 2001, Wenzel 2004]; hydrolase, hydroxyacylglutathione [Yang 2003, Schilling 2003, Zang 2001, Wenzel 2004]; Round spermatid protein RSP29 [Yang 2003, Schilling 2003, Zang 2001, Wenzel 2004]; S-2-hydroxylacylglutathione hydrolase [Yang 2003, Schilling 2003, Zang 2001, Wenzel 2004]; GlxII [Schilling 2003, Sukdeo 2008, Danford 2009]; enzyme belongs to the metallo-beta-lactamase superfamily [Schilling 2003]; glyoxalase 2 [Wenzel 2004]; the enzyme belongs to the metallo-beta-lactamase superfamily [Wenzel 2004]; hydroxyacylglutathione hydrolase [Sukdeo 2008, Yadav 2008]
Protein in Rattus norvegicus: studied in [vander Jagt 1989, Van der Jagt 1993, Ball 1979, Ball 1981, Talesa 1988, Uotila 1989, Talesa 1989, Cho 1998]; Wistar [Principato 1987]; Hagh (O35952) [Bonfigli 2006]
Names used in Rattus norvegicus: GLO II [Bonfigli 2006]
Protein in Plasmodium falciparum: glxIIb (Q5J7B5), glxII (Q71KM2) (glxIIb (Q5J7B5): isoform glyoxalase IIB; glxII (Q71KM2): glyoxalase II preceded by a targeting sequence) [Akoachere 2005]; studied in [Urscher 2009]
Names used in Plasmodium falciparum: cGloII [Akoachere 2005]; tGloII [Akoachere 2005]; GloII [Urscher 2009]; glyoxalase II [Urscher 2009]

References:
[vander Jagt 1989] vander Jagt, D.L. The glyoxalase system (1989), Coenzymes and cofactors, Glutathione, Chem. Biochem. Med. Aspects Pt. A (Dolphin D, Poulson R, Avromonic O, eds. ) John Wiley & Sons, New York, 3, 597-641.
[Van der Jagt 1993] Van der Jagt, D.L. Glyoxalase II: molecular characteristics, kinetic and mechanism (1993), Biochem. Soc. Trans., 21, 522-527.
[Ball 1979] Ball, J.C.; vander Jagt, D.L. Purification of S-2-hydroxyacylglutathione hydrolase (glyoxalase II) from rat erythrocytes (1979), Anal. Biochem., 98, 472-477.
[Ball 1981] Ball, J.C.; vander Jagt, D.L. S-2-Hydroxyacylglutathione hydrolase (glyoxalase II): active-site mapping of a nonserine thiolesterase (1981), Biochemistry, 20, 899-905.
[Principato 1987] Principato, G.B.; Rosi, G.; Talesa, V.; Giovannini, E.; Uotila, L. Purification and characterization of two forms of glyoxalase II from the liver and brain of Wistar rats (1987), Biochim. Biophys. Acta, 911, 349-355.
[Talesa 1988] Talesa, V.; Uotila, L.; Koivusalo, M.; Principato, G.; Giovannini, E.; Rosi, G. Demonstration of glyoxalase II in rat liver mitochondria. Partial purification and occurrence in multiple forms (1988), Biochim. Biophys. Acta, 955, 103-110.
[Crowder 1997] Crowder, M.W.; Maiti, M.K.; Banovic, L.; Makaroff, C.A. Glyoxalase II from A. thaliana requires Zn(II) for catalytic activity (1997), FEBS Lett., 418, 351-354.
[Uotila 1989] Uotila, L. Glutathione thiol esterases (1989), Coenzymes and cofactors, Glutathione, Chem. Biochem. Med. Aspects Pt. A (Dolphin D, Poulson R, Avromonic O, eds. ) John Wiley & Sons, New York, 3, 767-804.
[Ridderstroem 1997] Ridderstroem, M.; Mannervik, B. Molecular cloning and charaterization of the thiolesterase glyoxalase II from Arabidopsis thaliana (1997), Biochem. J., 322, 449-454.
[Talesa 1989] Talesa, V.; Uotila, L.; Koivusalo, M.; Principato, G.; Giovannini, E.; Rosi, G. Isolation of glyoxalase II from two different compartments of rat liver mitochondria. Kinetic and immunochemical characterization of the enzymes (1989), Biochim. Biophys. Acta, 993, 7-11.
[Cho 1998] Cho, M.Y.; Bae, C.D.; Park, J.B.; Lee, T.H. Purification and cloning of glyoxalase II from rat liver (1998), Exp. Mol. Med., 30, 53-57.
[Yang 2003] Yang, K.W.; Sobieski, D.N.; Carenbauer, A.L.; Crawford, P.A.; Makaroff, C.A.; Crowder, M.W. Explaining the inhibition of glyoxalase II by 9-fluorenylmethoxycarbonyl-protected glutathione derivatives (2003), Arch. Biochem. Biophys., 414, 271-278.
[Schilling 2003] Schilling, O.; Wenzel, N.; Naylor, M.; Vogel, A.; Crowder, M.; Makaroff, C.; Meyer-Klaucke, W. Flexible metal binding of the metallo-beta-lactamase domain: glyoxalase II incorporates iron, manganese, and zinc in vivo (2003), Biochemistry, 42, 11777-11786.
[Zang 2001] Zang, T.M.; Hollman, D.A.; Crawford, P.A.; Crowder, M.W.; Makaroff, C.A. Arabidopsis glyoxalase II contains a zinc/iron binuclear metal center that is essential for substrate binding and catalysis (2001), J. Biol. Chem., 276, 4788-4795.
[Wenzel 2004] Wenzel, N.F.; Carenbauer, A.L.; Pfiester, M.P.; Schilling, O.; Meyer-Klaucke, W.; Makaroff, C.A.; Crowder, M.W. The binding of iron and zinc to glyoxalase II occurs exclusively as di-metal centers and is unique within the metallo-beta-lactamase family (2004), J. Biol. Inorg. Chem., 9, 429-438.
[Akoachere 2005] Akoachere, M.; Iozef, R.; Rahlfs, S.; Deponte, M.; Mannervik, B.; Creighton, D.J.; Schirmer, H.; Becker, K. Characterization of the glyoxalases of the malarial parasite Plasmodium falciparum and comparison with their human counterparts (2005), Biol. Chem., 386, 41-52.
[Marasinghe 2005] Marasinghe, G.P.K.; Sander, I.M.; Bennett, B.; Periyannan, G.; Yang, K.W.; Makaroff, C.A.; Crowder, M.W. Structural Studies on a mitochondrial glyoxalase II (2005), J. Biol. Chem., 280, 40668-40675.
[Bonfigli 2006] Bonfigli, A.; Colafarina, S.; Falone, S.; Di Giulio, C.; Di Ilio, C.; Amicarelli, F. High levels of antioxidant enzymatic defence assure good protection against hypoxic stress in spontaneously diabetic rats (2006), Int. J. Biochem. Cell Biol., 38, 2196-2208.
[Sukdeo 2008] Sukdeo, N.; Honek, J.F. Microbial glyoxalase enzymes: metalloenzymes controlling cellular levels of methylglyoxal (2008), Drug Metabol. Drug Interact., 23, 29-50.
[Yadav 2008] Yadav, S.K.; Singla-Pareek, S.L.; Sopory, S.K. An overview on the role of methylglyoxal and glyoxalases in plants (2008), Drug Metabol. Drug Interact., 23, 51-68.
[Urscher 2009] Urscher, M.; Deponte, M. Plasmodium falciparum glyoxalase II: Theorell-Chance product inhibition patterns, rate-limiting substrate binding via Arg(257)/Lys(260), and unmasking of acid-base catalysis (2009), Biol. Chem., 390, 1171-1183.
[Danford 2009] Danford, J.J.; Dobrowolski, P.; Berreau, L.M. Thioester hydrolysis reactivity of an Fe(III)Zn(II) complex (2009), Inorg. Chem., 48, 11352-11361.